# CEP192-PLK4 complex
Organism: Mus musculus
Complex Portal accession: CPX-1298

A protein complex essential for centriole biogenesis; temporarily part of the procentriole to which it recruits further proteins involved in procentriole formation. PLK4 is snatched away from CEP192 by CEP152 (A2AUM9) forming CEP152-PLK4 complex (CPX-1160). Impairment of centriole duplication eventually leads to impaired spindle formation and mitosis which is linked to tumorigenesis.

Properties: PLK4 interacts with CEP192 through the CPB domain (also called cryptic polo box). Complex forms a loose 58mer around the outside of the growing procentriole.

Gene Ontology: procentriole (GO:0120098); centriole replication (GO:0007099); procentriole replication complex (GO:0120099)

Components:
- Cep192 (UniProt E9Q4Y4)
- Plk4 (Serine/threonine-protein kinase PLK4, UniProt Q64702)

Evidence: biological system reconstruction evidence based on orthology evidence used in manual assertion (ECO:0005544)